EC 3.1.3.29: N-acylneuraminate-9-phosphatase

Class: Hydrolases (EC 3.-.-.-) > Acting on ester bonds (EC 3.1.-.-) > Phosphoric monoester hydrolases (EC 3.1.3.-)
Reaction catalysed:
- an N-acylneuraminate 9-phosphate + H2O = an N-acylneuraminate + phosphate
Rhea reactions: an N-acylneuraminate 9-phosphate + H2O = an N-acylneuraminate + phosphate (RHEA:13057); N-acetylneuraminate 9-phosphate + H2O = N-acetylneuraminate + phosphate (RHEA:80839)
Comments:
- The enzyme, found in vertebrates, is equally active with N-acetylneuraminate 9-phosphate and N-glycoloylneuraminate 9-phosphate.
Cofactors recorded on its proteins: Mg(2+) (3)
Pathways recorded on its proteins:
- Amino-sugar metabolism; N-acetylneuraminate biosynthesis (3)

Swiss-Prot proteins (3 in 3 organisms):
- Homo sapiens (Human): NANP (Q8TBE9)
- Mus musculus (Mouse): Nanp (Q9CPT3)
- Rattus norvegicus (Rat): Nanp (Q5M969)
